TRIP4 (Homo sapiens): relations recorded in Comparative Toxicogenomics Database
Pathway Commons computed the links between genes from records about chemicals. Many just mean that two genes share a chemical or a treatment in the cited papers.

TRIP4 has its state changed by ADIPOQ [PMID 19081562, 32088792]; AKR1C3 [PMID 19010312, 20036328, 32088792]; BMP15 [PMID 22366471, 32088792]; BMP2 [PMID 23313114, 32088792]; CGA [PMID 19501113, 20378682, 22451503, 32088792]; CGB3 [PMID 8263139, 18191855, 19368227, 20130263, 22429990, 22461451 and 2 more]; CGB5 [PMID 8263139, 18191855, 19368227, 20130263, 22429990, 22461451 and 2 more]; CGB8 [PMID 8263139, 18191855, 19368227, 20130263, 22429990, 22461451 and 2 more]; COMT [PMID 15288375, 32088792]; CYP19A1 [PMID 9435150, 16024248, 16030167, 16054388, 16569475, 21259292 and 4 more]; CYP1A1 [PMID 31374317, 32088792]; CYP2C19 [PMID 9714305, 32088792]; ESR1 [PMID 16061840, 32088792]; ESRRA [PMID 20351196, 32088792]; FGF8 [PMID 32088792]; FGF9 [PMID 22798350, 32088792]; FSHB [PMID 8263139, 17028438, 18535249, 19081562, 19501113, 22067323 and 12 more]; GDF9 [PMID 22366471, 32088792]; HSD17B1 [PMID 16054388, 18855374, 32088792]; HSD17B12 [PMID 16166196, 17280614, 17641292, 32088792]; HSD17B2 [PMID 16054388, 32088792]; HSD17B4 [PMID 16054388, 32088792]; HSD17B7 [PMID 16054388, 32088792]; IGF1 [PMID 17656051, 19081562, 21239528, 21315524, 22798350, 23152920 and 2 more]; IGF2 [PMID 24055520, 32088792].
TRIP4 has its state changed by LHB [PMID 8263139, 19394185, 23433069, 32088792]; NAMPT [PMID 23315983, 32088792]; PRL [PMID 2943108, 12650681, 32088792]; SULT1E1 [PMID 32088792]; TGFB1 [PMID 18635743, 32088792]; TNF [PMID 16030167, 32088792].
TRIP4 is affected by 17beta-estradiol [PMID 32088792]; Arsenic [PMID 25304211]; Lactic Acid [PMID 30851411]; N(alpha)-methyl-L-tryptophan [PMID 31054353]; aflatoxin B1 [PMID 27153756]; atrazine [PMID 22378314, 31315571]; benzo[a]pyrene [PMID 27901495]; bisphenol A [PMID 28751236]; cyclosporin A [PMID 20106945, 25562108]; dicrotophos [PMID 28302478]; ivermectin [PMID 32959892]; methyl methanesulfonate [PMID 23649840]; paracetamol [PMID 21420995]; potassium chromate [PMID 22714537]; sulindac sulfide [PMID 16184548]; valproic acid [PMID 25979313].
TRIP4 is in a complex with AR; ESR1.